Pathway: phospholipid metabolism
Organism: Coxiella burnetii (strain CbuK_Q154) (Coxiella burnetii (strain Q154))

Class: Lipid metabolism

Member: Phosphate acyltransferase, gene plsX (CbuK_1368), UniProt B6J8E6, EC 2.3.1.274
  a fatty acyl-[ACP] + phosphate = an acyl phosphate + holo-[ACP] [RHEA:42292]
  Location: Cytoplasm
  Evidence for the pathway: by sequence model
Member: Glycerol-3-phosphate acyltransferase, gene plsY (CbuK_1100), UniProt B6J7P8, EC 2.3.1.275
  an acyl phosphate + sn-glycerol 3-phosphate = a 1-acyl-sn-glycero-3-phosphate + phosphate [RHEA:34075]
  Location: Cell inner membrane; Multi-pass membrane protein
  Evidence for the pathway: by sequence model
